Curated chemical-gene interactions, Comparative Toxicogenomics Database
Organism: Rattus norvegicus

Interactions in context:
- CYP2B1 protein results in increased chemical synthesis of the compound (PMID 28438436)
- [CYP2B1 protein results in increased metabolism of Bupropion] which results in increased chemical synthesis of the compound (PMID 28438436)
- [Dextran Sulfate results in decreased activity of CYP2B1 protein] which results in decreased chemical synthesis of the compound (PMID 28438436)

Effects on cell and tissue processes:
- the compound results in increased evoked excitatory postsynaptic potential, in CA1 Region, Hippocampal, Pyramidal Cells (PMID 34536444)
- the compound results in increased negative regulation of neuronal action potential, in Embryo, Mammalian, Hippocampus, Neurons, Cells, Cultured (PMID 34536444)
- the compound results in decreased trans-synaptic signaling, in Embryo, Mammalian, Hippocampus, Neurons, Cells, Cultured (PMID 34536444)

Compound: hydroxybupropion (MeSH C580748)
